# hsa-miR-6124

Organism: Homo sapiens
Source: miRTarBase
Content: experimentally tested microRNA to target interactions; genes are those of the organism named

Weak evidence from HITS-CLIP, PMID 19536157 (2):
POU6F2 ZNF460

Weak evidence from HITS-CLIP, PMID 21572407 (1):
- ZMAT3 (zinc finger matrin-type 3)

Weak evidence from HITS-CLIP, PMID 23313552 (2):
- BCAR1 (BCAR1 scaffold protein, Cas family member)
- KRR1 (KRR1 small subunit processome component)

Weak evidence from HITS-CLIP, PMID 23824327 (14):
- ABCC9 (ATP binding cassette subfamily C member 9)
- CCDC71L (coiled-coil domain containing 71 like)
- CD55 (CD55 molecule (Cromer blood group))
- CLDN1 (claudin 1)
- HAPLN1 (hyaluronan and proteoglycan link protein 1)
- HLA-DRB1 (major histocompatibility complex, class II, DR beta 1)
- LYRM7 (LYR motif containing 7)
- MTA3 (metastasis associated 1 family member 3)
- MYOCD (myocardin)
- PCNT (pericentrin)
- SLC8A1 (solute carrier family 8 member A1)
- SMOC2 (SPARC related modular calcium binding 2)
- STRBP (spermatid perinuclear RNA binding protein)
- TMEM105 (TMEM105 long non-coding RNA)

Weak evidence from HITS-CLIP, PMID 24906430 (1):
- DIPK1C (divergent protein kinase domain 1C)

Weak evidence from HITS-CLIP, PMID 28735896 (1):
STON2

Weak evidence from PAR-CLIP, PMID 20371350 (27):
- BCL2L12 (BCL2 like 12)
- C9orf78 (chromosome 9 open reading frame 78)
- CCDC6 (coiled-coil domain containing 6)
- CREBZF (CREB/ATF bZIP transcription factor)
- DIP2A (DIP2 acetate--CoA ligase A)
- EFHD2 (EF-hand domain family member D2)
- EIF4A3 (eukaryotic translation initiation factor 4A3)
- ENSA (endosulfine alpha)
- FAM241A (family with sequence similarity 241 member A)
- FEN1 (flap structure-specific endonuclease 1)
- FZD1 (frizzled class receptor 1)
- H3-3A (H3.3 histone A)
- IGF1R (insulin like growth factor 1 receptor)
- KCNJ2 (potassium inwardly rectifying channel subfamily J member 2)
- KIF5B (kinesin family member 5B)
- RAB32 (RAB32, member RAS oncogene family)
- RFX1 (regulatory factor X1)
- RRP7A (ribosomal RNA processing 7 homolog A)
- SF1 (splicing factor 1)
- SLC16A1 (solute carrier family 16 member 1)
- SLC6A8 (solute carrier family 6 member 8)
- SP1 (Sp1 transcription factor)
- TRIM21 (tripartite motif containing 21)
- VAV2 (vav guanine nucleotide exchange factor 2)
- VIM (vimentin)
- XKR7 (XK related 7)
- YWHAQ (tyrosine 3-monooxygenase/tryptophan 5-monooxygenase activation protein theta)

Weak evidence from PAR-CLIP, PMID 21572407 (17):
PNISR EXT1 CORO1C MAZ ZNF267 ANXA5 YIPF6 TPRG1L PGAM4 RAB39B RNF217 CYB5B TPM3 PRUNE2 LCOR SERTAD3 OCLN

Weak evidence from PAR-CLIP, PMID 22012620 (6):
CD2AP, SLC12A7, CTNND1, UNKL, FSIP2, SNRPD1

Weak evidence from PAR-CLIP, PMID 22100165 (15):
TMEM106B COPRS MLLT11 MAP1B ZKSCAN5 IKZF5 CCDC80 DENND4C SSU72 MED21 GABRB1 ADAMTS5 APCDD1 PYGO1 CNNM3

Weak evidence from PAR-CLIP, PMID 22291592 (2):
PAQR3 PIK3C3

Weak evidence from PAR-CLIP, PMID 23446348 (11):
CALR, CPEB3, CSDE1, DNTTIP2, FOXN2, LYPD6, PTP4A2, RAN, TUBA1B, ZNF180, ZNF850

Weak evidence from PAR-CLIP, PMID 23592263 (59):
LENG8 SESN2 CASKIN1 MALT1 BCAN RIMOC1 SNU13 CALM3 MRI1 USP36 DDA1 IPMK NUDT19 UBXN7 GID4 AMOTL2 CDKN1A TADA2B UBTF CASP3 EIF1AX CEP20 TAF12 KCND3 SOD2
LMBR1L KIAA0513 SH3TC2 CRCP TAGLN2 SHOC2 CREBRF CRY2 STYX PACSIN2 SLC5A6 ZNF436 GRIN2D KDM5B PDIA5 DTHD1 MYLIP NASP RAD21 TNRC6A CELF1 E2F3 GNG3 DPM2 SLC38A1
NFAT5 ZNF101 RBM28 NUAK2 PGM2L1 AP1S1 RAC1 ZNF12 KLF13

Weak evidence from PAR-CLIP, PMID 24398324 (5):
- DNAJB9 (DnaJ heat shock protein family (Hsp40) member B9)
- EEF2 (eukaryotic translation elongation factor 2)
- MAFK (MAF bZIP transcription factor K)
- SFT2D2 (SFT2 domain containing 2)
- TERB2 (telomere repeat binding bouquet formation protein 2)

Weak evidence from PAR-CLIP, PMID 26701625 (6):
CFL1, KLHL21, MAOB, MLF2, PDXK, RAB11FIP4

Weak evidence from PAR-CLIP, PMID 27292025 (12):
ADAM22, ASAP1, CCT5, COTL1, MAN1A2, NUCLEOLIN, PCBD1, PRRT2, RETSAT, SRP19, TMED4, USP2
